Organism: Mycobacterium tuberculosis H37Rv
Source: Abasy Atlas

Targets (4):
- Rv0385, monooxygenase: weak evidence
- dnaK, chaperone protein DnaK: weak evidence
- clpB, chaperone protein ClpB: weak evidence
- nirB, nitrite reductase large subunit NirB: weak evidence

Regulon: hspR regulon
Regulator gene: heat shock protein transcriptional repressor HspR
